A KEGG ortholog group

[Functional classification]
  KEGG Orthology (KO) > Brite Hierarchies > Protein families: genetic information processing > Chaperones and folding catalysts
  Chaperones and folding catalysts > Heat shock proteins > HSP100

The ortholog described above: ATP-dependent HslUV protease ATP-binding subunit HslU
KEGG ortholog K03667
Symbol: hslU

[Genes in model organisms]
  Escherichia coli K-12 MG1655: hslU
  Bacillus subtilis subsp. subtilis 168: hslU
  Pseudomonas aeruginosa PAO1: hslU

[Cross-references]
  COG: COG1220

[References]
  Burton RE et al. Nucleotide-dependent substrate recognition by the AAA+ HslUV protease. Nat Struct Mol Biol 12:245-51 (2005) PMID:15696175
